Increase, Caspase transcription leads to Increase, Ovarian somatic cell apoptosis
Key event relationship 2105, AOP-Wiki
Upstream event: Increase, Caspase transcription
Downstream event: Increase, Ovarian somatic cell apoptosis

Part of:
- DNA methyltransferase inhibition leading to population decline (2) (AOP 337)